A drug

[Properties]
* Formula: C34H35NO11. HCl
* Exact mass: 669.1977
* Mol weight: 670.1027

[Efficacy]
* Antineoplastic, Topoisomerase II inhibitor

[Targets]
* TOP2

[Class]
* Antineoplastic
* DG01682  Anthracycline antineoplastic
* DG01529  Topoisomerase inhibitor
* DG01527  Topoisomerase II inhibitor

Name of this drug: Berubicin hydrochloride (USAN)
KEGG drug D08871

[Classification]
* Drug groups > Antineoplastic > DG01682  Anthracycline antineoplastic
* Drug groups > Antineoplastic > DG01529  Topoisomerase inhibitor > DG01527  Topoisomerase II inhibitor
* Target-based classification of drugs > Enzymes > Isomerases (EC5) > DNA topoisomerase > TOP2

[Comment]
* Anthracycline

[Cross-references]
* CAS: 293736-67-1
* PubChem: 96025554
* LigandBox: D08871
